Very long-chain acyl-CoA synthetase (gene SLC27A2, UniProt O14975, HMDBP01946, locus 15q21.2); also called FATP-2, Fatty acid transport protein 2, Fatty-acid-coenzyme A ligase, very long-chain 1, Long-chain-fatty-acid--CoA ligase, Solute carrier family 27 member 2, THCA-CoA ligase, VLACS, VLCS, Very long-chain-fatty-acid-CoA ligase

Organism: Homo sapiens
Type: enzyme
EC: 6.2.1.15, 6.2.1.3, 6.2.1.24, 6.2.1.7, 6.2.1.-
Location: Endoplasmic reticulum membrane; Multi-pass membrane protein; Multi-pass membrane protein; Peroxisome membrane
General function: Involved in catalytic activity
Specific function: Acyl-CoA synthetase probably involved in bile acid metabolism. Proposed to activate C27 precurors of bile acids to their CoA thioesters derivatives before side chain cleavage via peroxisomal beta-oxidation occurs. In vitro, activates 3-alpha,7-alpha,12-alpha-trihydroxy-5-beta-cholestanate (THCA), the C27 precursor of cholic acid deriving from the de novo synthesis from cholesterol. Does not utilize C24 bile acids as substrates. In vitro, also activates long- and branched-chain fatty acids and may have additional roles in fatty acid metabolism. May be involved in translocation of long-chain fatty acids (LFCA) across membranes (By similarity).
Domains: AMP-binding (PF00501)

Reactions:
Adenosine triphosphate + a very-long-chain carboxylic acid + Coenzyme A = Adenosine monophosphate + Pyrophosphate + an acyl-CoA (experimental data)

Associated metabolites:
Palmityl-CoA; Heptadecanoyl CoA; Stearoyl-CoA; Eicosanoyl-CoA; Acetyl-CoA; Propionyl-CoA; Butyryl-CoA; Pentanoyl-CoA; Heptanoyl-CoA; Octanoyl-CoA; Nonanoyl-CoA; Decanoyl-CoA (n-C10:0CoA); Undecanoyl-CoA; Lauroyl-CoA; Tetracosanoyl-CoA; Crotonoyl-CoA; Glutaconyl-CoA; trans-2-Hexenoyl-CoA; (2E)-Octenoyl-CoA; (2E)-Decenoyl-CoA; (2E)-Tetradecenoyl-CoA; 3Z-dodecenoyl-CoA; (2E)-Dodecenoyl-CoA; Isobutyryl-CoA; 2-Methylhexanoyl-CoA; Isovaleryl-CoA; Pristanoyl-CoA; 2-Methylbutyryl-CoA; Acrylyl-CoA; (2E)-Hexadecenoyl-CoA; trans-Octadec-2-enoyl-CoA; Hexanoyl-CoA; Adenosine triphosphate; Coenzyme A; Adenosine monophosphate; Pyrophosphate

Pathways:
Peroxisome (map04146); Phytanic Acid Peroxisomal Oxidation (SMP00450); PPAR signaling pathway (map03320); Refsum Disease (SMP00451)

Gene Ontology:
Biological process: fatty acid beta-oxidation; methyl-branched fatty acid metabolic process; very long-chain fatty acid catabolic process; fatty acid alpha-oxidation; long-chain fatty acid import; bile acid biosynthetic process
Cellular component: endoplasmic reticulum lumen; mitochondrion; integral to endoplasmic reticulum membrane; integral to peroxisomal membrane
Function: catalytic activity
Molecular function: pristanate-CoA ligase activity; phytanate-CoA ligase activity; fatty acid transporter activity; very long-chain fatty acid-CoA ligase activity; long-chain fatty acid-CoA ligase activity; ATP binding
Process: metabolic process

References:
PMID 14702039, PMID 18669648, PMID 16572171, PMID 10198260, PMID 11980911